RNA Polymerase III Abortive And Retractive Initiation

Organism: Homo sapiens
Source: Reactome R-HSA-749476

Abortive initiation, the repetitive formation of short oligonucleotides, is a ubiquitous feature of transcriptional initiation. This Pathway contains events inferred from events in Saccharomyces cerevisiae.

Parent pathway: RNA Polymerase III Transcription

Steps, following the curated links (steps without a link are placed after those that make their inputs):

(1) RNA Polymerase III Promoter Opening at Type 2 Promoters
Equation: RNA Polymerase III:TFIIIB:TFIIIC:Type 2 Promoter Complex → RNA Polymerase III:TFIIIB:TFIIIC:Type 2 Open Promoter Complex
Takes place in: nucleoplasm
Pol III initiation complexes open the promoter spontaneously. Indeed, this is the general case for DNA-dependent RNA polymerases. Only pol II, with its requirement for TFIIH-directed and ATP-dependent promoter opening is exceptional. TFIIH introduces a layer of mechanism that is not in the repertoire of any other transcriptase. Thus, it is pol III-mediated transcription that is, from a mechanistic perspective, most directly comparable with archaeal and also bacterial transcription.
As promoter opening has been analyzed only in the S. cerevisiae this event is Inferred from the homologous pathway in yeast.
Where:
  RNA Polymerase III:TFIIIB:TFIIIC:Type 2 Promoter Complex = complex of RNA Polymerase III Holoenzyme, TFIIIB:TFIIIC:Type 2 Promoter Complex
  RNA Polymerase III Holoenzyme = complex of POLR1D, POLR2H, POLR2E, POLR2L, POLR2K, POLR3K, POLR3A, POLR1C, HsRPC6:HsRPC3:HsRPC7, POLR3B, HsRPC4:HsRPC5, POLR2F, HsRPC8:HsRPC9
  HsRPC6:HsRPC3:HsRPC7 = complex of POLR3F, POLR3C, RPC7/RPC7-like
  RPC7/RPC7-like = any of POLR3G, POLR3GL
  HsRPC4:HsRPC5 = complex of POLR3D, POLR3E
  HsRPC8:HsRPC9 = complex of POLR3H, CRCP
  TFIIIB:TFIIIC:Type 2 Promoter Complex = complex of TFIIIB-Type 1 and 2 Promoter Selective Complex, TFIIIC:Type 2 Promoter Complex
  TFIIIB-Type 1 and 2 Promoter Selective Complex = complex of TBP, BRF1, BDP1
  TFIIIC:Type 2 Promoter Complex = complex of DNA with RNA Polymerase III Type 2 Closed Promoter, TFIIIC
  TFIIIC = complex of GTF3C4, GTF3C3, GTF3C5, GTF3C2, GTF3C1, GTF3C6
  RNA Polymerase III:TFIIIB:TFIIIC:Type 2 Open Promoter Complex = complex of TFIIIB-Type 1 and 2 Promoter Selective Complex, RNA Polymerase III Holoenzyme, TFIIIC, DNA with RNA Polymerase III Type 2 Open Promoter
Follows, from another pathway: Recruitment of RNA Polymerase III to the TFIIIB:TFIIIC: Type 2 Promoter Complex (in RNA Polymerase III Transcription Initiation From Type 2 Promoter)
Next: step 2, step 3

(2) RNA Polymerase III Abortive Initiation At Type 2 Open Promoters
Equation: elongating pre-RNA Pol III oligonucleotide + RNA Polymerase III:TFIIIB:TFIIIC:Type 2 Open Promoter Complex → released pre-RNA Pol III oligonucleotide + RNA Polymerase III:TFIIIB:TFIIIC:Type 2 Open Promoter Complex
Takes place in: nucleoplasm
Abortive initiation, the repetitive formation of short oligonucleotides, is a ubiquitous feature of transcriptional initiation. This event is inferred from an event in Saccharomyces cerevisiae.
Next: step 3

(3) RNA Polymerase III Simple Start Sequence Initiation At Type 2 Promoters
Equation: NTP(4-) + RNA Polymerase III:TFIIIB:TFIIIC:Type 2 Open Promoter Complex → elongating pre-RNA Pol III oligonucleotide + RNA Polymerase III:TFIIIB:TFIIIC:Type 2 Open Promoter Complex
Takes place in: nucleoplasm
Transcription by pol III initiates at characteristic, simple start sequences. The universal core of these start sites is a pyrimidine-purine step, transcription initiating most frequently with ATP or GTP. This event is inferred from an event in Saccharomyces cerevisiae.
Where:
  NTP(4-) = nucleoside 5'-triphoshate(4-)
Leads on, in another pathway, to: Initiation of RNA Polymerase III Productive Transcription (in RNA Polymerase III Chain Elongation)

(4) RNA Polymerase III Productive Transcription
Equation: NTP(4-) + elongating pre-RNA Pol III transcript + Elongating RNA Polymerase III Transcription Complex → Elongating RNA Polymerase III Transcription Complex + elongating pre-RNA Pol III transcript plus 1 nucleotide
Takes place in: nucleoplasm
The principal cleavage products are dinucleotides, and they are produced in large stoichiometric excess over complete transcripts. Overall productive RNA chain elongation proceeds quite rapidly. This event is inferred from an event in Saccharomyces cerevisiae.
Where:
  Elongating RNA Polymerase III Transcription Complex = complex of RNA Polymerase III Holoenzyme, Polymerase III gene DNA with transcription bubble (single-stranded region)
Follows, from another pathway: Initiation of RNA Polymerase III Productive Transcription (in RNA Polymerase III Chain Elongation); Resumption of RNA Polymerase III Productive Transcription (in RNA Polymerase III Chain Elongation)
Next: step 5, step 6

(5) RNA Polymerase III Transcriptional Pause at Terminator Sequence
Equation: elongating pre-RNA Pol III transcript + Elongating RNA Polymerase III Transcription Complex → paused pre-RNA Pol III transcript + Paused RNA Polymerase III Transcription Complex
Takes place in: nucleoplasm
RNA Polymerase III terminates transcription at extremely simple sites, consistent with its role in producing small transcripts. These sites are essentially "Tn" (in the non-transcribed strand).
Where:
  Paused RNA Polymerase III Transcription Complex = complex of Polymerase III gene DNA with a termination site, RNA Polymerase III Holoenzyme
Evidence (PubMed): 8308883

(6) RNA Polymerase III Retractive RNase Activity at U-tract Pause Sites
Equation: Elongating RNA Polymerase III Transcription Complex + elongating pre-RNA Pol III transcript plus 1 nucleotide → NDP + paused pre-RNA Pol III transcript + Elongating RNA Polymerase III Transcription Complex
Takes place in: nucleoplasm
Productive transcription is accompanied by retractive RNase activity at U-tract pause sites and at the terminator. The principal cleavage products are dinucleotides, and they are produced in large stoichiometric excess over complete transcripts, despite the rapid overall rate of productive RNA chain elongation. This event is inferred from an event in Saccharomyces cerevisiae.
Where:
  NDP = nucleoside 5'-diphosphate(3-)
Leads on, in another pathway, to: Resumption of RNA Polymerase III Productive Transcription (in RNA Polymerase III Chain Elongation)

(7) RNA Polymerase III Termination and release of transcribed RNA
Equation: paused pre-RNA Pol III transcript + Paused RNA Polymerase III Transcription Complex → Polymerase III gene DNA with a termination site + RNA Polymerase III Holoenzyme + released pre-RNA Pol III transcript
Takes place in: nucleoplasm
Activators (+): NFIX | NFIA | NFIB | SSB | NFIC
Efficient transcript production requires efficient release of RNA polymerase at the terminator; slow release at the terminator of a short transcription unit quickly becomes rate limiting for transcription at steady state. Although pol III autonomously recognizes sequence terminators, proteins that help to rapidly detach pol III from the terminator can affect the productivity of transcription if they eliminate termination as the rate-limiting step.
La, NF1 family proteins, PC4 and topoisomerase I have been proposed as accessory pol III transcription factors that facilitate multi-cycle transcription by hspol III, and are hence described as positive regulators of termination.
The biochemically purified NF1 family proteins exert strong effects on transcriptional termination and increase the number of rounds of transcription in vitro. Detailed analysis of this effect has been confined to the VAI gene, which harbors consensus NF1 binding sites that overlap its two terminators and are essential for the transcription termination activity of NF1. However, terminator-overlapping NF1 sites are not a general feature of hspol III-transcribed genes. Involvement of NF1 proteins in transcription of genes lacking NF1-binding sites, conceivably through interaction with TFIIIC2, has been referred to (Wang et al., 2000) but not presented in concrete detail. [Nor has the implicit conflict with the proposed essential character of NF1-binding sites at the VAI gene terminator been resolved.] Biochemically purified NF1 has been reported to exert no effect on transcription in a highly purified system consisting only of recombinant TFIIIB, immunopurified TFIIIC and pol III (Wang et al., 2000).
Evidence (PubMed): 8035818, 9660958, 11118217, 8308883
Leads on, in another pathway, to: ADAT2:ADAT3 (hetADAT) deaminates adenosine-34 in tRNAs (in tRNA modification in the nucleus and cytosol); RNase P cleaves the 5' end of pre-tRNA (in tRNA processing in the nucleus)

(8) RNA Polymerase III Promoter Opening at Type 3 Promoters
Equation: RNA Polymerase III:TFIIIB:SNAPc:Type 3 Promoter Complex → RNA Polymerase III:TFIIIB:SNAPc:Type 3 Open Promoter Complex
Takes place in: nucleoplasm
Pol III initiation complexes open the promoter spontaneously. Indeed, this is the general case for DNA-dependent RNA polymerases. Only pol II, with its requirement for TFIIH-directed and ATP-dependent promoter opening is exceptional. TFIIH introduces a layer of mechanism that is not in the repertoire of any other transcriptase. Thus, it is pol III-mediated transcription that is, from a mechanistic perspective, most directly comparable with archaeal and also bacterial transcription.
As promoter opening has been analyzed only in the S. cerevisiae this event is Inferred from the homologous pathway in yeast.
Where:
  RNA Polymerase III:TFIIIB:SNAPc:Type 3 Promoter Complex = complex of TFIIIB:SNAPc:Oct-1:Staf:Type 3 Promoter Complex, RNA Polymerase III Holoenzyme
  TFIIIB:SNAPc:Oct-1:Staf:Type 3 Promoter Complex = complex of TFIIIB-Type 3 Promoter Selective Complex, SNAPc:Oct-1:Staf:Type 3 Promoter Complex
  TFIIIB-Type 3 Promoter Selective Complex = complex of BRF2, TBP, BDP1
  SNAPc:Oct-1:Staf:Type 3 Promoter Complex = complex of POU2F1, ZNF143, SNAPc, DNA with RNA Polymerase III Type 3 Closed Promoter
  SNAPc = complex of SNAPC3, SNAPC4, SNAPC2, SNAPC1, SNAPC5
  RNA Polymerase III:TFIIIB:SNAPc:Type 3 Open Promoter Complex = complex of DNA with RNA Polymerase III Type 3 Open Promoter, TFIIIB-Type 3 Promoter Selective Complex, RNA Polymerase III Holoenzyme, POU2F1, ZNF143, SNAPc
Follows, from another pathway: Recruitment of RNA Polymerase III to TFIIIB:SNAPc:Type 3 Promoter Complex (in RNA Polymerase III Transcription Initiation From Type 3 Promoter)
Next: step 10, step 9

(9) RNA Polymerase III Abortive Initiation At Type 3 Open Promoters
Equation: elongating pre-RNA Pol III oligonucleotide + RNA Polymerase III:TFIIIB:SNAPc:Type 3 Open Promoter Complex → released pre-RNA Pol III oligonucleotide + RNA Polymerase III:TFIIIB:SNAPc:Type 3 Open Promoter Complex
Takes place in: nucleoplasm
Abortive initiation, the repetitive formation of short oligonucleotides, is a ubiquitous feature of transcriptional initiation. This event is inferred from an event in Saccharomyces cerevisiae.
Next: step 10

(10) RNA Polymerase III Simple Start Sequence Initiation At Type 3 Promoters
Equation: NTP(4-) + RNA Polymerase III:TFIIIB:SNAPc:Type 3 Open Promoter Complex → elongating pre-RNA Pol III oligonucleotide + RNA Polymerase III:TFIIIB:SNAPc:Type 3 Open Promoter Complex
Takes place in: nucleoplasm
Transcription by pol III initiates at characteristic, simple start sequences. The universal core of these start sites is a pyrimidine-purine step, transcription initiating most frequently with ATP or GTP. This event is inferred from an event in Saccharomyces cerevisiae.
Leads on, in another pathway, to: Initiation of RNA Polymerase III Productive Transcription (in RNA Polymerase III Chain Elongation)

(11) RNA Polymerase III Promoter Opening at Type 1 Promoters
Equation: RNA polymerase III:TFIIIB:TFIIIC:TFIIIA:Type 1 Promoter Complex → RNA polymerase III:TFIIIB:TFIIIC:TFIIIA:Type 1 Open Promoter Complex
Takes place in: nucleoplasm
Pol III initiation complexes open the promoter spontaneously. Indeed, this is the general case for DNA-dependent RNA polymerases. Only pol II, with its requirement for TFIIH-directed and ATP-dependent promoter opening is exceptional. TFIIH introduces a layer of mechanism that is not in the repertoire of any other transcriptase. Thus, it is pol III-mediated transcription that is, from a mechanistic perspective, most directly comparable with archaeal and also bacterial transcription.
As promoter opening has been analyzed only in the S. cerevisiae this event is Inferred from the homologous pathway in yeast.
Where:
  RNA polymerase III:TFIIIB:TFIIIC:TFIIIA:Type 1 Promoter Complex = complex of TFIIIB:TFIIIC:TFIIIA:Type 1 Promoter Complex, RNA Polymerase III Holoenzyme
  TFIIIB:TFIIIC:TFIIIA:Type 1 Promoter Complex = complex of TFIIIB-Type 1 and 2 Promoter Selective Complex, TFIIIC:TFIIIA:Type I Promoter Complex
  TFIIIC:TFIIIA:Type I Promoter Complex = complex of GTF3A, TFIIIC, DNA with RNA Polymerase III Type 1 Closed Promoter
  RNA polymerase III:TFIIIB:TFIIIC:TFIIIA:Type 1 Open Promoter Complex = complex of TFIIIB-Type 1 and 2 Promoter Selective Complex, RNA Polymerase III Holoenzyme, GTF3A, TFIIIC, DNA with RNA Polymerase III Type 1 Open Promoter
Follows, from another pathway: Recruitment of RNA polymerase III to TFIIIB:TFIIIC:TFIIIA:Type 1 Promoter Complex (in RNA Polymerase III Transcription Initiation From Type 1 Promoter)
Next: step 12, step 13

(12) RNA Polymerase III Abortive Initiation At Type 1 Open Promoters
Equation: elongating pre-RNA Pol III oligonucleotide + RNA polymerase III:TFIIIB:TFIIIC:TFIIIA:Type 1 Open Promoter Complex → released pre-RNA Pol III oligonucleotide + RNA polymerase III:TFIIIB:TFIIIC:TFIIIA:Type 1 Open Promoter Complex
Takes place in: nucleoplasm
Abortive initiation, the repetitive formation of short oligonucleotides, is a ubiquitous feature of transcriptional initiation. This event is inferred from an event in Saccharomyces cerevisiae.
Next: step 13

(13) RNA Polymerase III Simple Start Sequence Initiation At Type 1 Promoters
Equation: NTP(4-) + RNA polymerase III:TFIIIB:TFIIIC:TFIIIA:Type 1 Open Promoter Complex → elongating pre-RNA Pol III oligonucleotide + RNA polymerase III:TFIIIB:TFIIIC:TFIIIA:Type 1 Open Promoter Complex
Takes place in: nucleoplasm
Transcription by pol III initiates at characteristic, simple start sequences. The universal core of these start sites is a pyrimidine-purine step, transcription initiating most frequently with ATP or GTP. This event is inferred from an event in Saccharomyces cerevisiae.
Leads on, in another pathway, to: Initiation of RNA Polymerase III Productive Transcription (in RNA Polymerase III Chain Elongation)

Members (41): BDP1, BRF1, BRF2, CRCP, GTF3A, GTF3C1, GTF3C2, GTF3C3, GTF3C4, GTF3C5, GTF3C6, NFIA, NFIB, NFIC, NFIX, POLR1C, POLR1D, POLR2E, POLR2F, POLR2H, POLR2K, POLR2L, POLR3A, POLR3B, POLR3C, POLR3D, POLR3E, POLR3F, POLR3G, POLR3GL, POLR3H, POLR3K, POU2F1, SNAPC1, SNAPC2, SNAPC3, SNAPC4, SNAPC5, SSB, TBP, ZNF143